Impact of the progesterone stress response on cellular metabolism
Transcriptomic studies on the product stress response revealed that YCF1 is a beneficial factor for progesterone production in Yarrowia lipolytica. Ying Wang, et al. Synth Syst Biotechnol. 2025 Dec;10(4). PMC12205551, F1

The impact of the progesterone stress response on cellular metabolism. The genes (Δ7-reductase, CYP11A1, ADR, ADX and 3β-HSD) are heterologous genes overexpressed in the progesterone synthesis pathway, while the gene ERG5 (shown in red) needs to be knocked out for the pathway's expression
